Drug: Pamiteplase (INN)
KEGG drug D05410
Also called: Pamiteplase (genetical recombination) (JAN); Solinase (TN)

Properties
* Formula: C2172H3309N627O658S34
* Exact mass: 49790.5247
* Mol weight: 49822.61

Efficacy
* Thrombolytic, Tissue plasminogen activator (t-PA)

Class
* Blood modifier agent
* DG01950  Antithrombotic agent
* DG01707  Fibrinolytic
* DG01664  Tissue plasminogen activator (t-PA)

Classification
* Drug groups > Blood modifier agent > DG01950  Antithrombotic agent > DG01707  Fibrinolytic > DG01664  Tissue plasminogen activator (t-PA)

Comment
* tissue plasminogen activator (t-PA) [EC:3.4.21.68]

Cross-references
* CAS: 151912-42-4
* PubChem: 17398297
